tert-butylphenyl diphenyl phosphate
organism not stated, Comparative Toxicogenomics Database, MeSH C046393

Tert-butylphenyl diphenyl phosphate results in decreased expression of:
- POU5F1 (PMID 37027338)
